Reaction: hydrogenobyrinate = H(+) + precorrin-8X
Mass and charge balanced.
Compounds:
- hydrogenobyrinate (MNXM1371092; metacycM:CPD-687), C45H54N4O14, charge -6, SMILES C/C1=C2/[NH2+][C@H]([C@H](CC(=O)[O-])[C@@]2(C)CCC(=O)[O-])[C@]2(C)N=C(/C(C)=C3\N=C(/C=C4\N=C1[C@@H](CCC(=O)[O-])C4(C)C)[C@@H](CCC(=O)[O-])[C@]3(C)CC(=O)[O-])[C@@H](CCC(=O)[O-])[C@]2(C)CC(=O)[O-]
- H(+) (MNXM1; mnx:PROTON), H, charge 1, SMILES [H+]
- precorrin-8X (MNXM728587; chebi:58581), C45H53N4O14, charge -7, SMILES CC1=C(CCC(=O)[O-])C2=N[C@@]1(C)CC1=N/C(=C(/C)C3=N[C@@](C)([C@@H]4N=C(C2C)[C@](C)(CCC(=O)[O-])[C@H]4CC(=O)[O-])[C@@](C)(CC(=O)[O-])[C@@H]3CCC(=O)[O-])[C@@](C)(CC(=O)[O-])[C@@H]1CCC(=O)[O-]

The same reaction in each source database:
- KEGG: Precorrin 8X <=> Hydrogenobyrinate
- MetaCyc: H+ + precorrin-8x <=> hydrogenobyrinate

Names: precorrin 8X 11,12-methylmutase; precorrin-8X methylmutase
EC numbers: 5.4.99.61 (precorrin-8X methylmutase)
Source identifiers: KEGG R05177, MetaCyc 5.4.1.2-RXN
MetaNetX MNXR198163
